Pathway: oxylipin biosynthesis
Organism: Pisum sativum (Garden pea) (Lathyrus oleraceus)

Class: Lipid metabolism

Member: Seed linoleate 9S-lipoxygenase-2, gene LOX1.2, UniProt P14856, EC 1.13.11.58
  (9Z,12Z)-octadecadienoate + O2 = (9S)-hydroperoxy-(10E,12Z)-octadecadienoate [RHEA:30291]
  Cofactors: Fe cation
  Location: Cytoplasm
  Evidence for the pathway: by sequence model
Member: Seed linoleate 9S-lipoxygenase-3, gene LOX1.3, UniProt P09918, EC 1.13.11.58
  (9Z,12Z)-octadecadienoate + O2 = (9S)-hydroperoxy-(10E,12Z)-octadecadienoate [RHEA:30291]
  Cofactors: Fe cation
  Location: Cytoplasm
  Evidence for the pathway: by sequence model
